(R)-pantothenate biosynthesis in Rhodococcus erythropolis (strain PR4 / NBRC 100887)

Class: Cofactor biosynthesis

Sub-pathway: beta-alanine from L-aspartate
Step 1 of 1: Aspartate 1-decarboxylase, gene panD (RER_06340), UniProt C0ZPL4, EC 4.1.1.11
  L-aspartate + H(+) = beta-alanine + CO2 [RHEA:19497]
  Cofactors: pyruvate
  Location: Cytoplasm
  Evidence for the pathway: by sequence model
